Flupenthixol
Aedes aegypti, Comparative Toxicogenomics Database, MeSH D005475

Interactions in context:
- Flupenthixol inhibits the reaction [Dopamine results in increased activity of DOP1R2 protein] (PMID 22292096)
- Flupenthixol inhibits the reaction [[Dopamine results in increased activity of DOP1R2 protein] which results in increased abundance of Cyclic AMP] (PMID 22292096)
